MYBPC2: innate immunity interactions
Curated in InnateDB. Organism: Homo sapiens.

- CIITA interacts with MYBPC2 (physical association; MYBPC2 dna). chromatin immunoprecipitation assays, lymphocyte, Burkitt lymphoma cell line, PMID 18437201